SynGO synapse annotation of Slc18a1
Organism: Mus musculus
Type: Gene Ontology causal activity model
Rationale: Debated whether expressed in brain but data in Figure 1C supports expression of transcript. VMAT antibody (SC15313 of limited characterization) hints at cellular expression in hippocampus. Immunofluorescence co-localization with this VMAT antibody and synaptophysin suggesting synaptic vesicle location.. Experimental description: VMAT/KO mice (B6.129P2-Slc18altm1Dgen/J created at Deltagen
Gene products: Slc18a1

Annotated activities:
1. activity of Slc18a1 [immunodetection assay, microscopy, wide-field fluorescence microscopy: PMID 23201251]
   occurs in: synapse (part of hippocampal formation) [PMID 23201251]

2. activity of Slc18a1 [immunodetection assay, microscopy, wide-field fluorescence microscopy: PMID 23201251]
   occurs in: synapse (part of forebrain) [PMID 23201251]

3. activity of Slc18a1 [immunodetection assay, microscopy, wide-field fluorescence microscopy: PMID 23201251]
   occurs in: synapse (part of striatum) [PMID 23201251]